bromperidol
Mus musculus, Comparative Toxicogenomics Database, MeSH C006820

Effects on cell and tissue processes:
- bromperidol inhibits the reaction [INS protein results in increased establishment of protein localization to plasma membrane], in 3T3-L1 Cells (PMID 30591588)
- bromperidol inhibits the reaction [[INS protein results in increased establishment of protein localization to plasma membrane] which affects the localization of SLC2A4 protein], in 3T3-L1 Cells (PMID 30591588)
